Left side:
- a steroid [steroid]: CHEBI:35341; formula C19H31R, charge 0; SMILES *C1CCC2C3CCC4CCCCC4(C)C3CCC12C
- reduced [NADPH--hemoprotein reductase]: GENERIC:11964; reactive part FMNH2 (CHEBI:57618)
- O2 [dioxygen]: CHEBI:15379; formula O2, charge 0; SMILES O=O
Right side:
- a 11alpha-hydroxy steroid [11α-hydroxy steroid]: CHEBI:19129; formula C19H31OR, charge 0; SMILES *C1CCC2C3CCC4CCCCC4(C)C3[C@H](O)CC12C
- oxidized [NADPH--hemoprotein reductase]: GENERIC:11965; reactive part FMN (CHEBI:58210)
- H2O [water]: CHEBI:15377; formula H2O, charge 0; SMILES O
- H(+) [hydron]: CHEBI:15378; formula H, charge 1; SMILES [H+]
Reaction SMILES (left to right): *C1CCC2C3CCC4CCCCC4(C)C3CCC12C.CC1=C(C)C=C2C(=C1)NC1=C(NC(=O)NC1=O)N2C[C@H](O)[C@H](O)[C@H](O)COP(=O)([O-])[O-].O=O>>*C1CCC2C3CCC4CCCCC4(C)C3[C@H](O)CC12C.CC1=C(C)C=C2C(=C1)/N=C1/C(=O)[N-]C(=O)N=C1N2C[C@H](O)[C@H](O)[C@H](O)COP(=O)([O-])[O-].[H]O[H].[H+]
Status: approved, chemically balanced.

Literature: PMID:39766209, PMID:20850485

These participants make up RHEA:86087: a steroid + reduced [NADPH--hemoprotein reductase] + O2 = a 11alpha-hydroxy steroid + oxidized [NADPH--hemoprotein reductase] + H2O + H(+)
Comment: .
General form of 4 reaction(s):
- progesterone + reduced [NADPH--hemoprotein reductase] + O2 = 11alpha-hydroxyprogesterone + oxidized [NADPH--hemoprotein reductase] + H2O + H(+) (RHEA:86055)
- testosterone + reduced [NADPH--hemoprotein reductase] + O2 = 11alpha-hydroxytestosterone + oxidized [NADPH--hemoprotein reductase] + H2O + H(+) (RHEA:86091)
- androst-4-ene-3,17-dione + reduced [NADPH--hemoprotein reductase] + O2 = 11alpha-hydroxyandrost-4-ene-3,17-dione + oxidized [NADPH--hemoprotein reductase] + H2O + H(+) (RHEA:86095)
- 21-hydroxyprogesterone + reduced [NADPH--hemoprotein reductase] + O2 = 11alpha-hydroxycorticosterone + oxidized [NADPH--hemoprotein reductase] + H2O + H(+) (RHEA:86135)
